Reaction: 3,5-didehydroshikimate (MNXM1364788) = 3,4,5-trihydroxybenzoate (MNXM670)
Mass and charge balanced.
Compounds:
- 3,5-didehydroshikimate (MNXM1364788; seedM:cpd23727), C7H5O5, charge -1, SMILES O=C1CC(C(=O)[O-])C=C(O)C1=O
- 3,4,5-trihydroxybenzoate (MNXM670; chebi:16918), C7H5O5, charge -1, SMILES O=C([O-])C1=CC(O)=C(O)C(O)=C1

The same reaction in each source database:
- ModelSEED: 3,5-didehydroshikimate = Gallate

Names: RXN-12132.c

Source identifiers: ModelSEED rxn22450
MetaNetX MNXR196658
